Transferred to 2.5.1.52
EC 4.2.99.15
Class: Lyases > Carbon-oxygen lyases > Other carbon-oxygen lyases

[Comment]
- Transferred entry: L-mimosine synthase. Now EC 2.5.1.52, L-mimosine synthase

[History]
- EC 4.2.99.15 created 1989, deleted 2002
